The neurovascular unit coming of age: a journey through neurovascular coupling in health and disease
The neurovascular unit coming of age: a journey through neurovascular coupling in health and disease. Costantino Iadecola. Neuron. ;96(1):17-42. PMC5657612, F10

The perivascular space surrounding penetrating arterioles is involved in the clearance of unwanted molecules form the brain, including, but not limited to, Aβ and tau. Products of cerebral activity and metabolism reach the perivascular space by diffusion and can be disposed of through different pathways. A transvascular pathway is thought to rely on scavenger receptors and molecular transporters that carry the unwanted molecules across the vascular wall. A perivascular pathway has long been proposed in which the molecules are transported retrogradely along vascular basement membranes reaching the subarachnoid space and eventually discharging into the cervical nodes. A paravascular (glymphatic) pathway relies on aquaporin-4 channels (AQP4) on astrocytic end-feet to allow the CSF to enter the interstitial space, creating a convective flow that clears unwanted molecules from the brain and feeds into the perivascular venous side eventually draining into dural lymphatics or the cribriform plate. Abbreviations: CD36: cluster of differentiation 36; LRP1: low-density lipoprotein receptor-related protein-1; PICALM: Phosphatidylinositol Binding Clathrin Assembly Protein; SR-B: scavenger receptor B.

Possible Homo sapiens genes, matched automatically to the figure's text: LRP1, CD36, PICALM, AQP4
